Regulon: ArgR regulon
Species: Clostridium acetobutylicum ATCC 824
Database: RegPrecise 3
Biological process: Arginine biosynthesis
Effector: Arginine
Regulator family: ArgR
Regulator locus tag: CAC2074
Regulog: ArgR - Clostridia-1
Regulator type: Transcription factor
Regulation mode: repressor
Size: 16 genes in 8 operons
Method: comparative genomics reconstruction; positions are relative to the first gene's start codon

Regulated operons:
- CAC0376-artQ2-artM2. Sites: TCGTATAAATATTAAA at -65 (score 4.6); TTGTATACAAATACAA at -44 (score 4.6). Genes: CAC0376: NG,NG-dimethylarginine dimethylaminohydrolase 1 (EC 3.5.3.18); artQ2 (CAC0377): Arginine ABC transporter, permease protein; artM2 (CAC0378): Arginine ABC transporter, ATP-binding protein.
- argJ. Sites: ATGCATAAATATAAAT at -88 (score 5.3); TTGAATAATTATAAAA at -68 (score 5.4). Genes: argJ (CAC3020): Glutamate N-acetyltransferase (EC 2.3.1.35) / N-acetylglutamate synthase (EC 2.3.1.1).
- CAC3620-artQ2-artM2. Sites: ATGCATAAATATTAAT at -195 (score 5.2); GTTAATAATTATTCAT at -70 (score 4.9). Genes: CAC3620: Amino acid (probably glutamine) ABC transporter, periplasmic binding protein component; artQ2 (CAC3619): Arginine ABC transporter, permease protein; artM2 (CAC3618): Arginine ABC transporter, ATP-binding protein.
- argC-argJ. Sites: ATGAATAATTATACAC at -117 (score 5.2); CTTTATAAATATTCAA at -97 (score 5); TTGAATAATTATACTT at -63 (score 5). Genes: argC (CAC2390): N-acetyl-gamma-glutamyl-phosphate reductase (EC 1.2.1.38); argJ (CAC2391): Glutamate N-acetyltransferase (EC 2.3.1.35) / N-acetylglutamate synthase (EC 2.3.1.1).
- argG-argH. Sites: ATGAATATTTATAAAA at -123 (score 5.3); TTGCATAATTATAAGA at -103 (score 4.7); ATTTATAATAATACCA at -83 (score 4.6). Genes: argG (CAC0973): Argininosuccinate synthase (EC 6.3.4.5); argH (CAC0974): Argininosuccinate lyase (EC 4.3.2.1).
- CAC0380. Sites: ATTAATGAATATAAAT at -188 (score 4.5); TTGAATAAATATTCGT at -131 (score 4.6); ATGAATAAAAATTCAA at -31 (score 4.9). Genes: CAC0380: Periplasmic amino acid-binding protein.
- argB-argD. Sites: AAGTATAATTATTCAA at -98 (score 5); TTGAATATTTATAAAG at -64 (score 5); GTGTATAATTATTCAT at -44 (score 5.2). Genes: argB (CAC2389): Acetylglutamate kinase (EC 2.7.2.8); argD (CAC2388): Acetylornithine aminotransferase (EC 2.6.1.11).
- carA-carB. Sites: ATGCATAAATATAAAT at -182 (score 5.3); ATGTATAAATATAAAA at -81 (score 5.4). Genes: carA (CAC2645): Carbamoyl-phosphate synthase small chain (EC 6.3.5.5); carB (CAC2644): Carbamoyl-phosphate synthase large chain (EC 6.3.5.5).
